2,2-Bis(4-hydroxyphenyl)-propanoic acid (cpd09484) in ModelSEED biochemistry

formula C15H13O4, charge -1, mass 257.0; SMILES CC(C(=O)[O-])(c1ccc(O)cc1)c1ccc(O)cc1; InChIKey YWXSOBSAHZIXED-UHFFFAOYSA-M

KEGG C13633

Formed in:
- O2 + 2,2-Bis(4-hydroxyphenyl)-1-propanol => H2O + H+ + 2,2-Bis(4-hydroxyphenyl)-propanoic acid (rxn04696)
- 2,2-Bis(4-hydroxyphenyl)-1-propanol => 2,2-Bis(4-hydroxyphenyl)-propanoic acid (rxn39778)